 (BioModels MODEL2408040001): Cofactor and Prosthetic Group Biosynthesis (part 1 of 2)
Organism: an unnamed organism
213 reactions and 169 genes.

1. 4-amino-4-deoxychorismate synthase (ADCS), EC 2.6.1.85
   L-Glutamine + chorismate -> L-Glutamate + 4-amino-4-deoxychorismate  (cytoplasm)
   Genes: SCO3851

2. 4-aminobenzoate synthase (ADCL), EC 4.1.3.38
   4-amino-4-deoxychorismate -> H+ + Pyruvate + 4-Aminobenzoate  (cytoplasm)

3. dihydropteroate synthase (DHPS2), EC 2.5.1.15
   4-Aminobenzoate + 6-hydroxymethyl-dihydropterin pyrophosphate -> Diphosphate + Dihydropteroate  (cytoplasm)
   Genes: SCO3398 or SCO5141

4. dihydrofolate synthase (DHFS), EC 6.3.2.12
   L-Glutamate + ATP + Dihydropteroate -> H+ + ADP + Phosphate + 7,8-Dihydrofolate  (cytoplasm)
   Genes: SCO2614

5. dihydrofolate reductase (DHFR), EC 1.5.1.3
   Nicotinamide adenine dinucleotide phosphate - reduced + H+ + 7,8-Dihydrofolate <-> Nicotinamide adenine dinucleotide phosphate + 5,6,7,8-Tetrahydrofolate  (cytoplasm)

6. 1-deoxy-D-xylulose 5-phosphate synthase (DXPS), EC 2.2.1.7
   H+ + Pyruvate + Glyceraldehyde 3-phosphate -> CO2 + 1-deoxy-D-xylulose 5-phosphate  (cytoplasm)
   Genes: SCO6013 or SCO6768

7. 1-deoxy-D-xylulose reductoisomerase (DXPRIi), EC 1.1.1.267
   Nicotinamide adenine dinucleotide phosphate - reduced + H+ + 1-deoxy-D-xylulose 5-phosphate -> Nicotinamide adenine dinucleotide phosphate + 2-C-methyl-D-erythritol 4-phosphate  (cytoplasm)
   Genes: SCO5694

8. 2-C-methyl-D-erythritol 4-phosphate cytidylyltransferase (MEPCT), EC 2.7.7.60
   H+ + 2-C-methyl-D-erythritol 4-phosphate + CTP -> Diphosphate + 4-(cytidine 5'-diphospho)-2-C-methyl-D-erythritol  (cytoplasm)
   Genes: SCO4233

9. 4-(cytidine 5'-diphospho)-2-C-methyl-D-erythritol kinase (CDPMEK), EC 2.7.1.148
   ATP + 4-(cytidine 5'-diphospho)-2-C-methyl-D-erythritol -> H+ + ADP + 2-phospho-4-(cytidine 5'-diphospho)-2-C-methyl-D-erythritol  (cytoplasm)
   Genes: SCO3148

10. 2-C-methyl-D-erythritol 2,4-cyclodiphosphate synthase (MECDPS), EC 4.6.1.12
   2-phospho-4-(cytidine 5'-diphospho)-2-C-methyl-D-erythritol -> 2-C-methyl-D-erythritol 2,4-cyclodiphosphate + CMP  (cytoplasm)
   Genes: SCO4234

11. 2C-methyl-D-erythritol 2,4 cyclodiphosphate dehydratase (MECDPDH2), EC 1.17.4.3
   Nicotinamide adenine dinucleotide - reduced + 2-C-methyl-D-erythritol 2,4-cyclodiphosphate -> H2O + Nicotinamide adenine dinucleotide + 1-hydroxy-2-methyl-2-(E)-butenyl 4-diphosphate  (cytoplasm)
   Genes: SCO5696 or SCO6767

12. 1-hydroxy-2-methyl-2-(E)-butenyl 4-diphosphate reductase (dmpp) (DMPPS), EC 1.17.1.2
   H+ + Nicotinamide adenine dinucleotide - reduced + 1-hydroxy-2-methyl-2-(E)-butenyl 4-diphosphate -> H2O + Nicotinamide adenine dinucleotide + Dimethylallyl diphosphate  (cytoplasm)
   Genes: SCO5058

13. dimethylallyltranstransferase (DMATT), EC 2.5.1.1
   Dimethylallyl diphosphate + Isopentenyl diphosphate -> Diphosphate + Geranyl diphosphate  (cytoplasm)
   Genes: SCO0185 or SCO0565 or SCO5250 or SCO6763

14. geranyltranstransferase (GRTT), EC 2.5.1.10
   Isopentenyl diphosphate + Geranyl diphosphate -> Diphosphate + Farnesyl diphosphate  (cytoplasm)
   Genes: SCO0185 or SCO0565 or SCO5250 or SCO6763

15. farnesyltranstransferase (FRTT), EC 2.5.1.29
   Isopentenyl diphosphate + Farnesyl diphosphate -> Diphosphate + Geranylgeranyl diphosphate  (cytoplasm)
   Genes: SCO0185 or SCO0565 or SCO5250 or SCO6763

16. geranylgeranyltranstransferase (GGTT), EC 2.5.1.81
   Isopentenyl diphosphate + Geranylgeranyl diphosphate -> Diphosphate + all-trans-Pentaprenyl diphosphate  (cytoplasm)
   Genes: SCO4583

17. trans-pentaprenyltranstransferase (PENTT), EC 2.5.1.33
   Isopentenyl diphosphate + all-trans-Pentaprenyl diphosphate -> Diphosphate + all-trans-Hexaprenyl diphosphate  (cytoplasm)
   Genes: SCO4583

18. trans-hexaprenyltranstransferase (HEXTT), EC 2.5.1.30
   Isopentenyl diphosphate + all-trans-Hexaprenyl diphosphate -> Diphosphate + all-trans-Heptaprenyl diphosphate  (cytoplasm)
   Genes: SCO4583

19. trans-hexaprenyltranstransferase (HEPTT), EC 2.5.1.30
   Isopentenyl diphosphate + all-trans-Heptaprenyl diphosphate -> Diphosphate + all-trans-Octaprenyl diphosphate  (cytoplasm)
   Genes: SCO4583

20. trans-octaprenyltranstransferase (OCTTT), EC 2.5.1.11
   Isopentenyl diphosphate + all-trans-Octaprenyl diphosphate -> Diphosphate + all-trans-Nonaprenyl diphosphate  (cytoplasm)
   Genes: SCO4583

21. 1,4-dihydroxy-2-naphthoate nonaprenyltransferase (DHNANT4)
   H+ + 1,4-Dihydroxy-2-naphthoate + all-trans-Nonaprenyl diphosphate -> CO2 + Diphosphate + 2-Demethylmenaquinol 9  (cytoplasm)

22. S-adenosylmethione:2-demthylmenaquinole methyltransferase (menaquinone 9) (AMMQLT9)
   S-Adenosyl-L-methionine + 2-Demethylmenaquinol 9 -> H+ + Menaquinol 9 + S-Adenosyl-L-homocysteine  (cytoplasm)
   Genes: SCO4556 or SCO5940

23. Heme O synthase (HEMEOS), EC 2.5.1.-
   H2O + Protoheme + Farnesyl diphosphate -> Diphosphate + Heme O  (cytoplasm)
   Genes: SCO1934

24. Heme A synthase (HEMEAS), EC 1.3
   H2O + Heme O -> 4 H+  (cytoplasm)
   Genes: SCO1930

25. Undecaprenyl diphosphate synthase (UDCPDPS), EC 2.5.1, 2.5.1.31, 2.5.1.
   8 Isopentenyl diphosphate + Farnesyl diphosphate -> 8 Diphosphate + Undecaprenyl diphosphate  (cytoplasm)
   Genes: SCO2509

26. isopentenyl-diphosphate D-isomerase (IPDDI), EC 5.3.3.2
   Isopentenyl diphosphate <-> Dimethylallyl diphosphate  (cytoplasm)
   Genes: SCO6750

27. 1-hydroxy-2-methyl-2-(E)-butenyl 4-diphosphate reductase (ipdp) (IPDPS), EC 1.17.1.2
   H+ + Nicotinamide adenine dinucleotide - reduced + 1-hydroxy-2-methyl-2-(E)-butenyl 4-diphosphate -> H2O + Nicotinamide adenine dinucleotide + Isopentenyl diphosphate  (cytoplasm)
   Genes: SCO5058

28. thiazole phosphate synthesis (THZPSN3)
   Nicotinamide adenine dinucleotide phosphate - reduced + H+ + ATP + 1-deoxy-D-xylulose 5-phosphate + IscS with bound sulfur + dehydroglycine -> Nicotinamide adenine dinucleotide phosphate + 2 H2O + CO2 + AMP + Diphosphate + IscS sulfur acceptor protein + 4-Methyl-5-(2-phosphoethyl)-thiazole  (cytoplasm)
   Genes: SCO5486 and SCO2108

29. thiamine-phosphate diphosphorylase (TMPPP), EC 2.5.1.3
   H+ + 2-Methyl-4-amino-5-hydroxymethylpyrimidine diphosphate + 4-Methyl-5-(2-phosphoethyl)-thiazole -> Diphosphate + Thiamin monophosphate  (cytoplasm)
   Genes: SCO2104

30. thiamine-phosphate kinase (TMPK), EC 2.7.4.16
   ATP + Thiamin monophosphate -> ADP + Thiamine diphosphate  (cytoplasm)
   Genes: SCO5562

31. ISC/NIF Cysteine desulfuration (ICYSDS)
   L-Cysteine + IscS sulfur acceptor protein -> L-Alanine + IscS with bound sulfur  (cytoplasm)
   Genes: SCO5486

32. alanine transaminase (ALATA_L2)
   L-Alanine + Pyridoxal 5'-phosphate -> Pyruvate + Pyridoxamine 5'-phosphate  (cytoplasm)
   Genes: SCO1087 or SCO4837 or SCO5470 or SCO5364

33. pyridoxamine 5'-phosphate oxidase (PYAM5PO), EC 1.4.3.5
   H2O + O2 + Pyridoxamine 5'-phosphate -> Ammonium + Hydrogen peroxide + Pyridoxal 5'-phosphate  (cytoplasm)
   Genes: SCO4387 or SCO4418

34. D-alanine transaminase (ALATA_D2)
   D-Alanine + Pyridoxal 5'-phosphate -> Pyruvate + Pyridoxamine 5'-phosphate  (cytoplasm)
   Genes: SCO1087 or SCO4837 or SCO5470 or SCO5364

35. 8-amino-7-oxononanoate synthase (AOXSr2), EC 2.3.1.47
   L-Alanine + Pimeloyl-[acyl-carrier protein] -> CO2 + acyl carrier protein + 8-Amino-7-oxononanoate  (cytoplasm)
   Genes: SCO1243 or SCO5890

36. adenosylmethionine-8-amino-7-oxononanoate transaminase (AMAOTr), EC 2.6.1.62
   S-Adenosyl-L-methionine + 8-Amino-7-oxononanoate <-> S-Adenosyl-4-methylthio-2-oxobutanoate + 7,8-Diaminononanoate  (cytoplasm)
   Genes: SCO1245

37. dethiobiotin synthase (DBTS), EC 6.3.3.3
   CO2 + ATP + 7,8-Diaminononanoate -> 3 H+ + ADP + Phosphate + Dethiobiotin  (cytoplasm)
   Genes: SCO1246

38. Biotin synthase (BTS5), EC 2.8.1.6
   S-Adenosyl-L-methionine + [2Fe-2S] iron-sulfur cluster + Dethiobiotin -> H+ + 5'-Deoxyadenosine + Biotin + [2Fe-1S] desulfurated iron-sulfur cluster + L-Methionine  (cytoplasm)
   Genes: SCO1244

39. SUF [2Fe-2S] regeneration (S2FE2SR)
   H2O + ATP + [2Fe-1S] desulfurated iron-sulfur cluster + SufBCD scaffold complex + SufSE with bound sulfur -> 5 H+ + ADP + Phosphate + SufBCD with bound [2Fe-2S] cluster + SufSE sulfur acceptor complex  (cytoplasm)
   Genes: SCO1925 and SCO1922 and SCO1924 and SCO1921

40. SUF [2Fe-2S] Synthesis II (S2FE2SS2)
   H2O + ATP + Flavin adenine dinucleotide reduced + 2 Fe2+ + 2 SufSE with bound sulfur + SufBCD with bound [2Fe-2S] cluster -> 7 H+ + ADP + Phosphate + Flavin adenine dinucleotide oxidized + 2 SufSE sulfur acceptor complex + SufBCD with two bound [2Fe-2S] clusters  (cytoplasm)
   Genes: SCO1925 and SCO1922 and SCO1924 and SCO1921

41. SUF [4Fe-4S] Reduction (S4FE4SR)
   2 H+ + Flavin adenine dinucleotide reduced + SufBCD with two bound [2Fe-2S] clusters -> Flavin adenine dinucleotide oxidized + SufBCD with bound [4Fe-4S] cluster  (cytoplasm)
   Genes: SCO1925 and SCO1922 and SCO1924

42. SUF [4Fe-4S] Transfer (S4FE4ST)
   4 H+ + SufBCD with bound [4Fe-4S] cluster -> [4Fe-4S] iron-sulfur cluster + SufBCD scaffold complex  (cytoplasm)
   Genes: SCO1925 and SCO1922 and SCO1924

43. iron-sulfur cluster damage (peroxide, spontaneous) (FESD1s)
   2 H+ + Hydrogen peroxide + 2 [4Fe-4S] iron-sulfur cluster -> 2 H2O + 2 Fe3+ + 2 [3Fe-4S] damaged iron-sulfur cluster  (cytoplasm)
   Genes: none (spontaneous)

44. iron-sulfur cluster repair (FESR)
   Fe2+ + [3Fe-4S] damaged iron-sulfur cluster -> [4Fe-4S] iron-sulfur cluster  (cytoplasm)

45. iron-sulfur cluster damage (nitrous oxide, spontaneous) (FESD2s)
   2 H+ + 2 [4Fe-4S] iron-sulfur cluster + 2 Nitric oxide -> H2O + 2 Fe3+ + 2 [3Fe-4S] damaged iron-sulfur cluster + Nitrous oxide  (cytoplasm)
   Genes: none (spontaneous)

46. Fe(III) reduction (FE3Ri)
   Flavin adenine dinucleotide reduced + 2 Fe3+ -> 2 H+ + Flavin adenine dinucleotide oxidized + 2 Fe2+  (cytoplasm)

47. Ferrochelatase (FCLT), EC 4.99.1.1
   Fe2+ + Protoporphyrin -> 2 H+ + Protoheme  (cytoplasm)
   Genes: SCO5859

48. SUF [2Fe-2S] Synthesis (S2FE2SS)
   H2O + ATP + Flavin adenine dinucleotide reduced + 2 Fe2+ + SufBCD scaffold complex + 2 SufSE with bound sulfur -> 7 H+ + ADP + Phosphate + Flavin adenine dinucleotide oxidized + SufBCD with bound [2Fe-2S] cluster + 2 SufSE sulfur acceptor complex  (cytoplasm)
   Genes: SCO1925 and SCO1922 and SCO1924 and SCO1921

49. SUF [2Fe-2S] Transfer (S2FE2ST)
   4 H+ + SufBCD with bound [2Fe-2S] cluster -> [2Fe-2S] iron-sulfur cluster + SufBCD scaffold complex  (cytoplasm)
   Genes: SCO1925 and SCO1922 and SCO1924

50. SUF Cysteine desulfuration (SCYSDS)
   L-Cysteine + SufSE sulfur acceptor complex -> L-Alanine + SufSE with bound sulfur  (cytoplasm)
   Genes: SCO1921

51. sirohydrochlorin ferrochelatase (SHCHF), EC 4.99.1.4
   Fe2+ + sirohydrochlorin -> 3 H+ + Siroheme  (cytoplasm)
   Genes: SCO1553

52. Lipoate synthase (LIPOS)
   Nicotinamide adenine dinucleotide + 2 S-Adenosyl-L-methionine + [4Fe-4S] iron-sulfur cluster + octanoate (protein bound) -> Nicotinamide adenine dinucleotide - reduced + 2 5'-Deoxyadenosine + [2Fe-2S] iron-sulfur cluster + 2 L-Methionine + 2 Fe2+ + lipoate (protein bound)  (cytoplasm)
   Genes: SCO2194

53. 5'-deoxyadenosine nuclosidase (5DOAN)
   H2O + 5'-Deoxyadenosine -> Adenine + 5'-deoxyribose  (cytoplasm)

54. biotin-[acetyl-CoA-carboxylase] ligase (BACCL), EC 6.3.4.15
   H+ + ATP + Biotin -> Diphosphate + Biotinyl-5'-AMP  (cytoplasm)
   Genes: SCO4927

55. acyl-carrier-protein phosphodiesterase (ACPpds), EC 3.1.4.14
   H2O + acyl carrier protein -> H+ + apoprotein + Pantetheine 4'-phosphate  (cytoplasm)
   Genes: SCO0046

56. acyl-carrier protein synthase (ACPS1), EC 2.7.8.7
   Coenzyme A + apoprotein -> H+ + acyl carrier protein + Adenosine 3',5'-bisphosphate  (cytoplasm)
   Genes: SCO4744

57. pantetheine-phosphate adenylyltransferase (PTPATi), EC 2.7.7.3
   H+ + ATP + Pantetheine 4'-phosphate -> Diphosphate + Dephospho-CoA  (cytoplasm)
   Genes: SCO5568

58. dephospho-CoA kinase (DPCOAK), EC 2.7.1.24
   ATP + Dephospho-CoA -> Coenzyme A + H+ + ADP  (cytoplasm)
   Genes: SCO1996

59. MoaD sulfuration (nadh, assumed) (MOADSUx)
   Nicotinamide adenine dinucleotide - reduced + IscS with bound sulfur + MoaD Protein with bound AMP -> Nicotinamide adenine dinucleotide + AMP + IscS sulfur acceptor protein + MoaD Protein with thiocarboxylate  (cytoplasm)
   Genes: SCO5486 and SCO5201

60. molybdopterin synthase (MPTS)
   Cu2+ + cyclic pyranopterin monophosphate + 2 MoaD Protein with thiocarboxylate -> 5 H+ + molybdopterin + 2 MoaD Protein with carboxylate  (cytoplasm)
   Genes: SCO5201

61. molybdopterin synthase sulfurylase (MPTSS)
   H+ + ATP + MoaD Protein with carboxylate -> Diphosphate + MoaD Protein with bound AMP  (cytoplasm)
   Genes: SCO5178

62. molybdopterin adenylyltransferase (MPTAT), EC 2.7.7.75
   H+ + ATP + molybdopterin -> Diphosphate + adenylated molybdopterin  (cytoplasm)
   Genes: SCO3179

63. bis-molybdenum cofactor synthase (BMOCOS)
   molybdenum cofactor + adenylated molybdopterin -> AMP + bis-molybdenum cofactor + Cu2+  (cytoplasm)
   Genes: SCO3181 or SCO3827

64. bis-molybdopterin guanine dinucleotide synthase (single GDP) (BMOGDS1)
   H+ + GTP + bis-molybdenum cofactor -> Diphosphate + bis-molybdopterin mono-guanine dinucleotide  (cytoplasm)
   Genes: SCO3828

65. bis-molybdopterin guanine dinucleotide synthase (BMOGDS2)
   H+ + GTP + bis-molybdopterin mono-guanine dinucleotide -> Diphosphate + bis-molybdopterin guanine dinucleotide  (cytoplasm)
   Genes: SCO3828

66. tungsten bispterin cofactor synthase (BWCOS)
   adenylated molybdopterin + tungsten binding cofactor -> AMP + Cu2+ + tungsten bispterin cofactor  (cytoplasm)
   Genes: SCO3181 or SCO3827

67. tungsten bispterin guanine dinucleotide synthase (single GDP) (BWCOGDS1)
   H+ + GTP + tungsten bispterin cofactor -> Diphosphate + tungsten bispterin cofactor mono-guanine dinucleotide  (cytoplasm)
   Genes: SCO3828

68. tungsten bispterin guanine dinucleotide synthase (BWCOGDS2)
   H+ + GTP + tungsten bispterin cofactor mono-guanine dinucleotide -> Diphosphate + tungsten bispterin cofactor guanine dinucleotide  (cytoplasm)
   Genes: SCO3828

69. molybdenum cofactor synthase (MOCOS)
   2 H+ + adenylated molybdopterin + Molybdate -> H2O + AMP + molybdenum cofactor + Cu2+  (cytoplasm)
   Genes: SCO3181 or SCO3827

70. molybdopterin guanine dinucleotide synthase (MOGDS)
   H+ + GTP + molybdenum cofactor -> Diphosphate + molybdopterin guanine dinucleotide  (cytoplasm)
   Genes: SCO3828

71. tungsten pterin cofactor synthase (WCOS)
   2 H+ + adenylated molybdopterin + tungstate -> H2O + AMP + Cu2+ + tungsten binding cofactor  (cytoplasm)
   Genes: SCO3181 or SCO3827

72. Glutamyl-tRNA synthetase (GLUTRS), EC 6.1.1.17
   L-Glutamate + ATP + tRNA (Glu) -> AMP + Diphosphate + L-Glutamyl-tRNA(Glu)  (cytoplasm)
   Genes: SCO5547

73. glutamyl-tRNA reductase (GLUTRR), EC 1.2.1.70
   Nicotinamide adenine dinucleotide phosphate - reduced + H+ + L-Glutamyl-tRNA(Glu) -> Nicotinamide adenine dinucleotide phosphate + L-Glutamate 1-semialdehyde + tRNA (Glu)  (cytoplasm)
   Genes: SCO3319

74. glutamate-1-semialdehyde aminotransferase (G1SAT), EC 5.4.3.8
   L-Glutamate 1-semialdehyde <-> 5-Amino-4-oxopentanoate  (cytoplasm)
   Genes: SCO0401 or SCO4469

75. porphobilinogen synthase (PPBNGS), EC 4.2.1.24
   2 5-Amino-4-oxopentanoate -> H+ + 2 H2O + Porphobilinogen  (cytoplasm)
   Genes: SCO3311

76. hydroxymethylbilane synthase (HMBS), EC 4.3.1.8
   H2O + 4 Porphobilinogen -> 4 Ammonium + Hydroxymethylbilane  (cytoplasm)
   Genes: SCO7343 or SCO3318

77. uroporphyrinogen-III synthase (UPP3S), EC 4.2.1.75
   Hydroxymethylbilane -> H2O + Uroporphyrinogen III  (cytoplasm)
   Genes: SCO3317

78. uroporphyrinogen methyltransferase (UPP3MT), EC 2.1.1.107
   2 S-Adenosyl-L-methionine + Uroporphyrinogen III -> H+ + 2 S-Adenosyl-L-homocysteine + dihydrosirohydrochlorin  (cytoplasm)
   Genes: SCO1553 or SCO3317

79. precorrin-2 C20-methyltransferase (PC20M), EC 2.1.1.130
   S-Adenosyl-L-methionine + dihydrosirohydrochlorin -> H+ + S-Adenosyl-L-homocysteine + Precorrin 3A  (cytoplasm)
   Genes: SCO1853

80. precorrin-3B synthase (PC3BS)
   H+ + 0.5 O2 + Precorrin 3A -> Precorrin 3B  (cytoplasm)

81. precorrin-3B C17-methyltransferase (PC17M), EC 2.1.1.131
   S-Adenosyl-L-methionine + Precorrin 3B -> 3 H+ + S-Adenosyl-L-homocysteine + Precorrin 4  (cytoplasm)
   Genes: SCO1857

82. precorrin-4 C11-methyltransferase (PC11M), EC 2.1.1.133
   S-Adenosyl-L-methionine + Precorrin 4 -> H+ + S-Adenosyl-L-homocysteine + Precorrin 5  (cytoplasm)
   Genes: SCO1855

83. precorrin-6A synthase (PC6AS)
   H2O + S-Adenosyl-L-methionine + Precorrin 5 -> H+ + Acetate + S-Adenosyl-L-homocysteine + Precorrin 6A  (cytoplasm)
   Genes: SCO6971

84. precorrin-6A reductase (PC6AR), EC 1.3.1.54
   Nicotinamide adenine dinucleotide phosphate - reduced + H+ + Precorrin 6A -> Nicotinamide adenine dinucleotide phosphate + Precorrin 6B  (cytoplasm)
   Genes: SCO3283

85. precorrin-6Y C5,15-methyltransferase (decarboxylating) (PC6YM), EC 2.1.1.132
   2 S-Adenosyl-L-methionine + Precorrin 6B -> 2 H+ + CO2 + 2 S-Adenosyl-L-homocysteine + Precorrin 8  (cytoplasm)
   Genes: SCO1555 or SCO1856

86. precorrin-8X methylmutase (PC8XM), EC 5.4.1.2
   H+ + Precorrin 8 -> Hydrogenobyrinate  (cytoplasm)
   Genes: SCO3282

87. hydrogenobyrinic acid a,c-diamide synthase (glutamine-hydrolysing) (HBADAS), EC 6.3.5.9
   H2O + 2 ATP + 2 L-Glutamine + Hydrogenobyrinate -> 2 H+ + 2 L-Glutamate + Diphosphate + 2 ADP + Hydrogenobyrinate a,c diamide  (cytoplasm)
   Genes: SCO1852

88. O-Phospho-4-hydroxy-L-threonine:2-oxoglutarate aminotransferase (OHPBAT), EC 2.6.1.52
   L-Glutamate + 2-Oxo-3-hydroxy-4-phosphobutanoate <-> 2-Oxoglutarate + O-Phospho-4-hydroxy-L-threonine  (cytoplasm)
   Genes: SCO4366

89. 4-Hydroxy-L-threonine synthase (4HTHRS), EC 4.2.3, 4.2.3.1
   H2O + O-Phospho-4-hydroxy-L-threonine -> Phosphate + 4-Hydroxy-L-threonine  (cytoplasm)
   Genes: SCO4293 or SCO5355

90. cobaltochelatase (COCHL), EC 6.6.1.2
   H2O + ATP + Co2+ + Hydrogenobyrinate a,c diamide -> 2 H+ + ADP + Phosphate + Cob(II)yrinate a,c diamide  (cytoplasm)
   Genes: SCO1849

91. cob(II)yrinic acid a,c-diamide reductase (CYRDAR)
   Nicotinamide adenine dinucleotide - reduced + 2 Cob(II)yrinate a,c diamide -> H+ + Nicotinamide adenine dinucleotide + 2 Cob(I)yrinate a,c diamide  (cytoplasm)

92. cob(I)yrinic acid a,c-diamide adenosyltransferase (CYRDAAT), EC 2.5.1.17
   H+ + ATP + Cob(I)yrinate a,c diamide -> Adenosyl cobyrinate diamide + Inorganic triphosphate  (cytoplasm)
   Genes: SCO1851

93. adenosylcobyric acid synthase (glutamine-hydrolysing) (ADCYRS), EC 6.3.5.10
   4 H2O + 4 ATP + 4 L-Glutamine + Adenosyl cobyrinate diamide -> 4 H+ + 4 L-Glutamate + 4 ADP + 4 Phosphate + adenosyl-cobyric acid  (cytoplasm)
   Genes: SCO1848

94. adenosylcobinamide-phosphate synthase (ADCPS1), EC 6.3.1.10
   ATP + adenosyl-cobyric acid + 1-Aminopropan-2-ol -> H+ + ADP + Phosphate + Adenosyl cobinamide  (cytoplasm)
   Genes: SCO1847

95. Adenosyl cobinamide kinase (ADOCBIK), EC 2.7.1.156
   ATP + Adenosyl cobinamide -> H+ + ADP + Adenosyl cobinamide phosphate  (cytoplasm)
   Genes: SCO2173

96. Adenosyl cobinamide phosphate guanyltransferase (ACBIPGT), EC 2.7.7.62
   H+ + GTP + Adenosyl cobinamide phosphate -> Diphosphate + Adenosine-GDP-cobinamide  (cytoplasm)
   Genes: SCO2173

97. Adenosylcobalamin 5'-phosphate synthase (ADOCBLS), EC 2.7.8.26
   Adenosine-GDP-cobinamide + N1-(alpha-D-ribosyl)-5,6-dimethylbenzimidazole -> H+ + GMP + Adenosylcobalamin  (cytoplasm)
   Genes: SCO2177

98. cob(I)alamin adenosyltransferase (CBLAT), EC 2.5.1.17
   H+ + ATP + Cob(I)alamin <-> Adenosylcobalamin + Inorganic triphosphate  (cytoplasm)

99. Cobinamide adenyltransferase (CBIAT), EC 2.5.1.17
   H+ + ATP + Cobinamide <-> Adenosyl cobinamide + Inorganic triphosphate  (cytoplasm)
   Genes: SCO1851

100. adenosylcobinamide-phosphate synthase (ADCPS2), EC 6.3.1.10
   ATP + adenosyl-cobyric acid + D-1-Aminopropan-2-ol O-phosphate -> H+ + ADP + Phosphate + Adenosyl cobinamide phosphate  (cytoplasm)
   Genes: SCO1847

101. sirohydrochlorin cobaltochelatase (SHCHCC), EC 4.99.1.3
   Co2+ + dihydrosirohydrochlorin -> 3 H+ + cobalt-precorrin 2  (cytoplasm)
   Genes: SCO1858

102. cobalt-precorrin-2 C20-methyltransferase (CPC2MT), EC 2.1.1.130
   S-Adenosyl-L-methionine + cobalt-precorrin 2 -> H+ + S-Adenosyl-L-homocysteine + cobalt-precorrin 3  (cytoplasm)
   Genes: SCO1853

103. cobalt-precorrin-3B C17-methyltransferase (CPC3MT), EC 2.1.1.131
   S-Adenosyl-L-methionine + cobalt-precorrin 3 -> S-Adenosyl-L-homocysteine + cobalt-precorrin 4  (cytoplasm)
   Genes: SCO1857

104. cobalt-precorrin-4 C11-methyltransferase (CPC4MT), EC 2.1.1.133
   S-Adenosyl-L-methionine + cobalt-precorrin 4 -> H+ + S-Adenosyl-L-homocysteine + cobalt-precorrin 5  (cytoplasm)
   Genes: SCO1855

105. cobalt-precorrin-5 C1-methyltransferase (CPC5MT), EC 2.1.1.-
   H2O + S-Adenosyl-L-methionine + cobalt-precorrin 5 -> H+ + Acetaldehyde + S-Adenosyl-L-homocysteine + cobalt-precorrin 6  (cytoplasm)
   Genes: SCO1857

106. cobalt-precorrin-6A reductase (CPC6R), EC 1.3.1.54
   Nicotinamide adenine dinucleotide phosphate - reduced + H+ + cobalt-precorrin 6 -> Nicotinamide adenine dinucleotide phosphate + cobalt-dihydro-precorrin 6  (cytoplasm)
   Genes: SCO3283

107. sirohydrochlorin dehydrogenase (NAD) (SHCHD2), EC 1.3.1.76
   Nicotinamide adenine dinucleotide + dihydrosirohydrochlorin -> H+ + Nicotinamide adenine dinucleotide - reduced + sirohydrochlorin  (cytoplasm)
   Genes: SCO1553